Reaction: Protein-C-terminal-L-glutamine + H2O = alpha-N-Peptidyl-LGlutamate + NH4(+)
Not balanced or not checked.

The same reaction in each source database:
- ModelSEED: H2O + Protein-C-terminal-L-glutamine = NH3 + alpha-N-Peptidyl-LGlutamate

Names: peptidyl-glutaminase
EC numbers: 3.5.1.43 (peptidyl-glutaminase)
Source identifiers: ModelSEED rxn41103
MetaNetX MNXR183860
